Equation: xylitol + NADP(+) = L-xylulose + NADPH + H(+)
Left side:
- xylitol: CHEBI:17151; formula C5H12O5, charge 0; SMILES OC[C@@H](O)[C@H](O)[C@@H](O)CO
- NADP(+) [NADP(3−)]: CHEBI:58349; formula C21H25N7O17P3, charge -3; SMILES NC(=O)c1ccc[n+]([C@@H]2O[C@H](COP(=O)([O-])OP(=O)([O-])OC[C@H]3O[C@@H](n4cnc5c(N)ncnc54)[C@H](OP(=O)([O-])[O-])[C@@H]3O)[C@@H](O)[C@H]2O)c1
Right side:
- L-xylulose: CHEBI:17399; formula C5H10O5, charge 0; SMILES O=C(CO)[C@H](O)[C@@H](O)CO
- NADPH [NADPH(4−)]: CHEBI:57783; formula C21H26N7O17P3, charge -4; SMILES NC(=O)C1=CN([C@@H]2O[C@H](COP(=O)([O-])OP(=O)([O-])OC[C@H]3O[C@@H](n4cnc5c(N)ncnc54)[C@H](OP(=O)([O-])[O-])[C@@H]3O)[C@@H](O)[C@H]2O)C=CC1
- H(+) [hydron]: CHEBI:15378; formula H, charge 1; SMILES [H+]
Reaction SMILES (left to right): OC[C@@H](O)[C@H](O)[C@@H](O)CO.NC(=O)C1=CC=C[N+]([C@@H]2O[C@H](COP(=O)([O-])OP(=O)([O-])OC[C@H]3O[C@@H](N4C=NC5=C4N=CN=C5N)[C@H](OP(=O)([O-])[O-])[C@@H]3O)[C@@H](O)[C@H]2O)=C1>>O=C(CO)[C@H](O)[C@@H](O)CO.NC(=O)C1=CN([C@@H]2O[C@H](COP(=O)([O-])OP(=O)([O-])OC[C@H]3O[C@@H](N4C=NC5=C4N=CN=C5N)[C@H](OP(=O)([O-])[O-])[C@@H]3O)[C@@H](O)[C@H]2O)C=CC1.[H+]
Status: approved, chemically balanced.
Specific form of: a secondary alcohol + NADP(+) = a ketone + NADPH + H(+) (RHEA:19257)

Enzymes curated in Swiss-Prot (10 proteins, 10 organisms):
- Aspergillus niger (strain ATCC 1015 / CBS 113.46 / FGSC A1144 / LSHB Ac4 / NCTC 3858a / NRRL 328 / USDA 3528.7): lxrA (G3YG17; experimental; PMID:20654618)
- Caenorhabditis elegans: dhs-21 (Q21929; experimental; PMID:21477590)
- Cavia porcellus (Guinea pig): DCXR (Q920N9; physiological direction right-to-left; experimental; PMID:11882650)
- Homo sapiens (Human): DCXR (Q7Z4W1; physiological direction right-to-left; experimental; PMID:11882650, PMID:40737316)
- Mesocricetus auratus (Golden hamster): DCXR (Q91XV4; physiological direction right-to-left; experimental; PMID:11882650)
- Mus musculus (Mouse): Dcxr (Q91X52; physiological direction right-to-left; experimental; PMID:11882650)
- Rattus norvegicus (Rat): Dcxr (Q920P0; physiological direction right-to-left; experimental; PMID:11882650, PMID:12604240)
- Trichoderma reesei (strain QM6a) (Filamentous fungus) (Hypocrea jecorina): lxr3 (G0RH19; experimental; PMID:23506391)
- Bos taurus (Bovine): DCXR (Q1JP75; physiological direction right-to-left; by similarity)
- Gallus gallus (Chicken): DER (Q8JIS3)

Literature: PMID:12604240, PMID:11882650, PMID:21477590

Enzyme classification: EC 1.1.1.10, L-xylulose reductase
Gene Ontology function: GO:0050038 L-xylulose reductase (NADPH) activity
Cross-references: Reactome R-HSA-5661240.3; MetaCyc L-XYLULOSE-REDUCTASE-RXN; KEGG R01904
Rhea entry RHEA:17025.
